Adenosylcobalamin biosynthesis in Salinispora arenicola (strain CNS-205)

Class: Cofactor biosynthesis

Sub-pathway: cob(II)yrinate a,c-diamide from sirohydrochlorin (anaerobic route)
Step 6 of 10: Cobalt-precorrin-5B C(1)-methyltransferase, gene cbiD (Sare_2704), UniProt A8M4X3, EC 2.1.1.195
  Co-precorrin-5B + S-adenosyl-L-methionine = Co-precorrin-6A + S-adenosyl-L-homocysteine [RHEA:26285]
  Function: Catalyzes the methylation of C-1 in cobalt-precorrin-5B to form cobalt-precorrin-6A.
  Evidence for the pathway: by sequence model
